14 reactions in ModelSEED biochemistry, ordered through shared intermediates.

1. rxn00171 | acetaldehyde:NAD+ oxidoreductase (CoA-acetylating) | NAD + CoA + Acetaldehyde <=> NADH + Acetyl-CoA + H+ | EC 1.2.1.10; dG'0 -4.9 +/- 0.6 kcal/mol (openTECR)
2. rxn00540 | 4-hydroxy-2-oxopentanoate pyruvate-lyase (acetaldehyde-forming) | Pyruvate + Acetaldehyde <=> 4-Hydroxy-2-oxovalerate | EC 4.1.3.39; dG'0 -2.4 +/- 0.5 kcal/mol (eQuilibrator)
3. rxn46208 | unnamed reaction | 4-Hydroxy-2-oxovalerate <=> H2O + (2Z)-2-hydroxypenta-2,4-dienoate | dG'0 5.1 +/- 0.5 kcal/mol (eQuilibrator)
4. rxn03578 | R05266 | NADH + O2 + H+ + p-Cymene => H2O + NAD + p-Cumic alcohol | EC 1.14.13.-
5. rxn03547 | p-cumic alcohol:NAD+ oxidoreductase | NAD + p-Cumic alcohol <=> NADH + H+ + Cuminaldehyde | EC 1.1.1.90, 1.1.1.M33; dG'0 6.9 +/- 0.3 kcal/mol (eQuilibrator)
6. rxn03550 | p-cumic aldehyde:NAD+ oxidoreductase | H2O + NAD + Cuminaldehyde => NADH + 2 H+ + p-Cumate | EC 1.2.1.29; dG'0 -8.6 +/- 0.4 kcal/mol (eQuilibrator)
7. rxn03561 | R05247 | NADH + O2 + H+ + p-Cumate => NAD + cis-2,3-Dihydroxy-2,3-dihydro-p-cumate | EC 1.13.11.-, 1.14.12.-, 1.14.12.25
8. rxn03555 | cis-2,3-dihydroxy-2,3-dihydro-p-cumate:NAD+ oxidoreductase | NAD + cis-2,3-Dihydroxy-2,3-dihydro-p-cumate <=> NADH + H+ + 2,3-Dihydroxy-p-cumate | EC 1.3.1.58
9. rxn03562 | R05248 | O2 + 2,3-Dihydroxy-p-cumate => H+ + 2-Hydroxy-3-carboxy-6-oxo-7-methylocta-2,4-dienoate | EC 1.13.11.-
10. rxn03678 | 2-Hydroxy-3-carboxy-6-oxo-7-methylocta-2,4-dienoate carboxy-lyase | H+ + 2-Hydroxy-3-carboxy-6-oxo-7-methylocta-2,4-dienoate => CO2 + 2-Hydroxy-6-oxo-7-methylocta-2,4-dienoate | EC 4.1.1.-
11. rxn24185 | RXN-668.c | H2O + 2-Hydroxy-6-oxo-7-methylocta-2,4-dienoate => H+ + Isobutyrate + 2-keto-4-pentenoate | EC 3.7.1.-; dG'0 -16.8 +/- 0.6 kcal/mol (eQuilibrator)
12. rxn17400 | 2-keto-4-pentenoate (vinylpyruvate)hydratase | H2O + 2-keto-4-pentenoate <=> 4-Hydroxy-2-oxovalerate | EC 4.2.1.80; dG'0 -0.6 +/- 0.4 kcal/mol (eQuilibrator)
13. rxn42816 | p-cymene methyl hydroxylase | O2 + 2 H+ + p-Cymene + 2 Reduced-ferredoxins <=> H2O + p-Cumic alcohol + 2 Oxidized-ferredoxins | EC 1.14.15.25
14. rxn44939 | unnamed reaction | H2O + 2-Hydroxy-6-oxo-7-methylocta-2,4-dienoate => H+ + Isobutyrate + (2Z)-2-hydroxypenta-2,4-dienoate | dG'0 -12.3 +/- 0.6 kcal/mol (eQuilibrator)

These steps belong to the MetaCyc pathway p-cymene degradation.
Classes: Aromatic Compound Degradation; Degradation/Utilization/Assimilation
Contains: 2-hydroxypenta-2,4-dienoate degradation; p-cumate degradation; p-cumate degradation to 2-hydroxypentadienoate; p-cymene degradation to p-cumate